Organism: Homo sapiens
Source: HumanCyc (gene list; steps from MetaCyc)

Steps:
1. 4-aminobutanoate + L-histidine + ATP => H+ + homocarnosine + ADP + phosphate (EC 6.3.2.11)
   enzyme: homocarnosine synthase, encoded by CARNS1

Genes (1): CARNS1

This is the pathway homocarnosine biosynthesis

Identifier: PWY66-421
Pathway class: Dipeptide Biosynthesis
Expected taxonomic range: Mammalia
